Pathway: L-serine biosynthesis
Organism: Arabidopsis thaliana (Mouse-ear cress)

Class: Amino-acid biosynthesis

Sub-pathway: L-serine from 3-phospho-D-glycerate
Step 1 of 3: D-3-phosphoglycerate dehydrogenase 1, chloroplastic, gene PGDH1 (At4g34200), UniProt O49485, EC 1.1.1.95
  (2R)-3-phosphoglycerate + NAD(+) = 3-phosphooxypyruvate + NADH + H(+) [RHEA:12641] PMID:24368794
  Regulation: Partially inhibited by 5 mM serine.
  Location: Plastid, chloroplast
  Function: Involved in the plastidial phosphorylated pathway of serine biosynthesis (PPSB). Required for mature pollen development.
Step 1 of 3: D-3-phosphoglycerate dehydrogenase 2, chloroplastic, gene PGDH2 (At1g17745), UniProt O04130, EC 1.1.1.95
  (2R)-3-phosphoglycerate + NAD(+) = 3-phosphooxypyruvate + NADH + H(+) [RHEA:12641] PMID:24368794, PMID:9867856
  Regulation: Inhibited by 90 uM 3-phosphonooxypyruvate, but not by Ser, Thr, Val, Gly Trp, O-acetyl-L-Ser and Cys.
  Location: Plastid, chloroplast
Step 1 of 3: D-3-phosphoglycerate dehydrogenase 3, chloroplastic, gene PGDH3 (At3g19480), UniProt Q9LT69, EC 1.1.1.95
  (2R)-3-phosphoglycerate + NAD(+) = 3-phosphooxypyruvate + NADH + H(+) [RHEA:12641] PMID:24368794
  Regulation: Partially inhibited by 1 mM serine.
  Location: Plastid, chloroplast
  Function: Involved in the plastidial phosphorylated pathway of serine biosynthesis (PPSB).
Step 2 of 3: Phosphoserine aminotransferase 1, chloroplastic, gene PSAT1 (At4g35630), UniProt Q96255, EC 2.6.1.52
  O-phospho-L-serine + 2-oxoglutarate = 3-phosphooxypyruvate + L-glutamate [RHEA:14329] PMID:16289358, PMID:9881164
  4-(phosphooxy)-L-threonine + 2-oxoglutarate = (R)-3-hydroxy-2-oxo-4-phosphooxybutanoate + L-glutamate [RHEA:16573] PMID:16289358, PMID:9881164
  Cofactors: pyridoxal 5'-phosphate
  Regulation: Inhibited by high concentration of cysteine and by 3-phosphonooxypyruvate. Not inhibited by serine, threonine, valine, glycine, tryptophan and O-acetyl-L-serine.
  Location: Plastid, chloroplast
  Evidence for the pathway: experimental (PMID:16289358, PMID:9881164)
Step 2 of 3: Phosphoserine aminotransferase 2, chloroplastic, gene PSAT2 (At2g17630), UniProt Q9SHP0, EC 2.6.1.52
  O-phospho-L-serine + 2-oxoglutarate = 3-phosphooxypyruvate + L-glutamate [RHEA:14329]
  4-(phosphooxy)-L-threonine + 2-oxoglutarate = (R)-3-hydroxy-2-oxo-4-phosphooxybutanoate + L-glutamate [RHEA:16573]
  Cofactors: pyridoxal 5'-phosphate
  Location: Plastid, chloroplast
Step 3 of 3: Phosphoserine phosphatase, chloroplastic, gene PSP (At1g18640), UniProt O82796, EC 3.1.3.3
  O-phospho-L-serine + H2O => L-serine + phosphate [RHEA:21208] PMID:10196182
  O-phospho-D-serine + H2O = D-serine + phosphate [RHEA:24873]
  Cofactors: Mg(2+)
  Regulation: Approximately 60% inhibition of PSP activity is observed in presence of 10 mM serine.
  Location: Plastid, chloroplast
